Propenal (cpd01044) in ModelSEED biochemistry

formula C3H4O, charge 0, mass 56.0; SMILES C=CC=O; InChIKey HGINCPLSRVDWNT-UHFFFAOYSA-N

Synonyms: 2-propenal; Acrolein; Acrylaldehyde; Acrylic aldehyde; acrolein; acrylaldehyde; prop-2-enal

KEGG C01471; MetaCyc ACROLEIN; ChEBI 15368

Formed in:
- NADP + 2-Propen-1-ol <=> NADPH + H+ + Propenal (rxn02549, EC 1.1.1.54)
- Aldophosphamide <=> H+ + Propenal + Phosphamide mustard (rxn11807)
- Aldoifosfamide <=> H+ + Propenal + Isophosphamide mustard (rxn11817)
- N-(4-aminobutyl)-3-aminopropanal <=> Putrescine + Propenal (rxn56669)
- spermine monoaldehyde <=> Spermidine + Propenal (rxn56672)
- spermine dialdehyde <=> Propenal + N-(4-aminobutyl)-3-aminopropanal (rxn56673)
- 3-Hydroxypropanal <=> H2O + Propenal (rxn59114)
Consumed in:
- NADPH + H+ + Propenal => NADP + Propanal (rxn22745, EC 1.3.1.-)
- H2O + O2 + Propenal => H2O2 + H+ + Acrylate (rxn54586)
- H2O + NAD + Propenal => NADH + 2 H+ + Acrylate (rxn56658)